PF4 (platelet factor 4)
Signalling relations curated in SPIKE. Organism: Homo sapiens.

Interacts with: SRGN (IP) [PMID 16713569]